Compound: Isospinosin
KEGG compound C17837

Properties:
Formula: C28H32O15
Exact mass: 608.1741
Mol weight: 608.54

Classification:
Lipids > PK  Polyketides > PK12 Flavonoids > PK1211 Flavones and Flavonols

Cross-references:
PubChem: 163311843
KNApSAcK: C00006275
